Organism: Propionibacterium acnes KPA171202
Source: RegPrecise 3
Regulator type: Transcription factor
Regulation mode: repressor
Size: 13 genes in 4 operons
Method: comparative genomics reconstruction; positions are relative to the first gene's start codon

Regulated operons:
Operon rpmB2-rpmG2-rpsN2-rpmF2
  Site: TATGATAATGATTCTCATA at -43 (score 5.1)
  rpmB2 (PPA2158): LSU ribosomal protein L28p
  rpmG2 (PPA2160): LSU ribosomal protein L33p
  rpsN2 (PPA2161): SSU ribosomal protein S14p
  rpmF2 (PPA2162): LSU ribosomal protein L32p
Operon TIGR03773-znuA3-PPA1502-znuC3-znuB3
  Site: ATCGATAACCGTTCTCATT at -48 (score 5.7)
  TIGR03773 (PPA1500): Conserved hypothetical protein CHP03773, ABC transporter-like
  znuA3 (PPA1501): Zinc ABC transporter, periplasmic-binding protein ZnuA
  PPA1502: Surface-anchored repeat, actinobacteria
  znuC3 (PPA1503): Zinc ABC transporter, ATP-binding protein ZnuC
  znuB3 (PPA1504): Zinc ABC transporter, inner membrane permease protein ZnuB
Operon znuA-znuC-znuB
  Site: TACGACAATGGTTATCACT at -45 (score 5.1)
  znuA (PPA0617): Zinc ABC transporter, periplasmic-binding protein ZnuA
  znuC (PPA0616): Zinc ABC transporter, ATP-binding protein ZnuC
  znuB (PPA0615): Zinc ABC transporter, inner membrane permease protein ZnuB
Operon rpmE2
  Site: TATGAGAATCATTATCATA at -72 (score 5.1)
  rpmE2 (PPA2157): LSU ribosomal protein L31p

Regulon: Zur regulon
Biological process: Zinc homeostasis
Effector: Zinc ion, (Zn2+)
Regulator family: FUR
Regulator locus tag: PPA0948
Regulog: Zur - Frankineae/Propionibacterineae/Pseudonocardiaceae
